Pathway figure: TLR4-Pathway-Associated Biomarkers in Subarachnoid Hemorrhage (SAH): Potential Targets for Future Anti-Inflammatory Therapies
Paper: TLR4-Pathway-Associated Biomarkers in Subarachnoid Hemorrhage (SAH): Potential Targets for Future Anti-Inflammatory Therapies. Rebecca Heinz, et al. Int J Mol Sci. 2022 Oct;23(20):12618. PMC9603851, F1
Candidate Homo sapiens genes, from OCR of the figure and alias matching: IRF3, 100187907, IRAK1, IRAK4, TAB2, TAB3, TLR2, TLR4, IL6
Candidate Mus musculus genes, from OCR of the figure and alias matching: Irf3, Irak1, Irak4, Tab2, Tab3, Saa, Tlr2, Tlr4, Il6

Caption: The TLR4 pathway. TLR4 is localized on the cell surface of microglia, where it senses DAMPs that are derived during brain damage. The TLR signaling pathway is activated by ligand-induced dimerization of receptors, followed by the binding of MyD88 and TIRAP or TRIF and TRAM. TLR4 translocates from the plasma membrane to endosomes with a switch from MYD88 to TRIF signaling. Activation of IRAK-1, IRAK-2, IRAK-4, and TRAFs leads to the activation of TAK1, TAK1-binding protein (TAB)1, TAB2, and TAB3. This complex phosphorylates and therefore activates IKKβ, which again forms a complex with IKKα, IKKβ, and NEMO. This leads to phosphorylation of NFκB inhibitory protein, which consequently frees NFκB. TAK1 is also involved in the phosphorylation and therefore activation of MAPKs. Transcription factors such as NFκB and AP1 induce proinflammatory cytokines. Activation of endosomal TLRs leads to the production of interferons through transcription factor IRF3. Although TLR4 has the ability to use both pathway arms, TLR2 can only signal through the MyD88-dependent pathway.
